NBPF17P (Homo sapiens): relations recorded in Comparative Toxicogenomics Database

NBPF17P is affected by S-(1,2-dichlorovinyl)-L-cysteine [PMID 35811015]; lipopolysaccharide [PMID 35811015].